EC 3.1.3.62, multiple inositol-polyphosphate phosphatase (SABIO-RK enzyme)
Other names: 1D-myo-inositol-hexakisphosphate 5-phosphohydrolase; inositol (1,3,4,5)-tetrakisphosphate 3-phosphatase; inositol 1,3,4,5-tetrakisphosphate 3-phosphomonoesterase; inositol 1,3,4,5-tetrakisphosphate-5-phosphomonoesterase; inositol tetrakisphosphate phosphomonoesterase; inositol-1,3,4,5-tetrakisphosphate 3-phosphatase; MIPP
Class: Hydrolases > Acting on ester bonds > Phosphoric monoester hydrolases

Reactions measured:
- H2O + 1D-myo-Inositol 1,3,4,5-tetrakisphosphate <-> Phosphate + D-myo-Inositol 1,4,5-trisphosphate
- H2O + 1D-myo-Inositol 1,3,4,5-tetrakisphosphate <-> Phosphate + 1D-myo-Inositol 1,4,5-triphosphate
- H2O + myo-Inositol hexakisphosphate <-> Phosphate + D-myo-Inositol 1,2,4,5,6-pentakisphosphate
- H2O + scyllo-Inositol hexakisphosphate <-> Phosphate + scyllo-Inositol pentakisphosphate